An enzyme

Reaction
L-arogenate = L-phenylalanine + H2O + CO2

Reactions in KEGG
L-Arogenate <=> L-Phenylalanine + H2O + CO2 (R00691)
Prephenate <=> Phenylpyruvate + H2O + CO2 (R01373)

Substrates
L-arogenate

Products
L-phenylalanine; H2O; CO2

Pathways
Phenylalanine, tyrosine and tryptophan biosynthesis (map00400)
Metabolic pathways (map01100)
Biosynthesis of secondary metabolites (map01110)

The enzyme described above: arogenate dehydratase
EC 4.2.1.91
Class: Lyases > Carbon-oxygen lyases > Hydro-lyases
Systematic name: L-arogenate hydro-lyase (decarboxylating; L-phenylalanine-forming)
Also called: carboxycyclohexadienyl dehydratase; L-arogenate hydro-lyase (decarboxylating)

Comment
Also acts on prephenate and D-prephenyllactate. cf. EC 4.2.1.51, prephenate dehydratase.

Orthologs
cyclohexadienyl dehydratase (pheC, K01713)
arogenate/prephenate dehydratase (ADT, PDT, K05359): Arabidopsis ADT6, ADT1, PD1, ADT2, ADT4, ADT5

History
EC 4.2.1.91 created 1992, modified 2005

References
Fischer R and Jensen R. Arogenate dehydratase. Methods Enzymol 142:495-502 (1987) PMID:3600377
Zamir LO et al. Structure of D-prephenyllactate. A carboxycyclohexadienyl metabolite from Neurospora crassa. J Biol Chem 263:17284-90 (1988) PMID:2972718
Siehl DL and Conn EE. Kinetic and regulatory properties of arogenate dehydratase in seedlings of Sorghum bicolor (L.) Moench. Arch Biochem Biophys 260:822-9 (1988) PMID:3124763
